MNXR172288: (d)CTP diphosphatase

Reaction: 5-Methyl-dCMP + diphosphate = 5-methyl-dCTP + H2O
Not balanced or not checked.
Compounds:
- 5-Methyl-dCMP (MNXM1099736; sabiorkM:30228)
- diphosphate (MNXM11; chebi:33019), HO7P2, charge -3, SMILES [H]OP(=O)([O-])OP(=O)([O-])[O-]
- 5-methyl-dCTP (MNXM1099737; chebi:61731), C10H14N3O13P3, charge -4, SMILES CC1=CN([C@H]2C[C@H](O)[C@@H](COP(=O)([O-])OP(=O)([O-])OP(=O)([O-])[O-])O2)C(=O)N=C1N
- H2O (WATER; mnx:WATER), H2O, charge 0, SMILES [H]O[H]
EC numbers: 3.6.1.65 ((d)CTP diphosphatase)

The same reaction in each source database:
- SABIO-RK 14424: H2O + 5-Methyl-dCTP = Diphosphate + 5-Methyl-dCMP
